# Tooth Agenesis, Familial
Organism: Homo sapiens
Source: DisGeNet, disease

Members (3):
1. IRX5, LTBP3, MSX1